Organism: Homo sapiens
Source: PhosphoSitePlus regulatory sites

Modified sites with a known effect (3):
- T164 phosphorylation: TPSLRRKtMCGTLDY | domain Pkinase | function: enzymatic activity, induced | note: T164A mutant showed decreased kinase activity in vitro. | PMID 15670791
- T198 phosphorylation: TPSLRRKtMCGTLDY | domain Pkinase | function: enzymatic activity, induced | PMID 27332895
- T202 phosphorylation: RRKTMCGtLDYLPPE | domain Pkinase | function: enzymatic activity, induced | PMID 27332895

Protein: AURKC (aurora kinase C)
Protein type: EC 2.7.11.1; KINASE; Kinase, protein; Protein kinase, Other; Protein kinase, Ser/Thr (non-receptor)
UniProt: Q9UQB9
